SynGO synapse annotation of RGS12
GO-CAM causal activity model. Organism: Macaca mulatta.
Rationale: Figure 7: Electron microscopic-level immunostaining in area 46 of monkey brain showed RGS12 was exclusively localized to the postsynapse.. Experimental description: monkey species not mentioned in the paper, opted to annotate against Rhesus Macaque. antibody; "The carboxyl-terminal peptide of human RGS12 (GenBank accession no. AY987042), ARDPRLSKREES, and the N-terminal peptide of human RGS14 (GenBank accession no. AY987041), RKKPKLKPGKS, corresponding to residues 494-505 and 55-65, respectively, were synthesized."
Gene products: RGS12

Annotated activities:
1. activity of RGS12 [electron microscopy, immunodetection assay: PMID 16819986]
   occurs in: postsynapse [PMID 16819986]